Pathway: L-arginine biosynthesis
Organism: Methanocaldococcus jannaschii (strain ATCC 43067 / DSM 2661 / JAL-1 / JCM 10045 / NBRC 100440) (Methanococcus jannaschii)

Class: Amino-acid biosynthesis

Sub-pathway: L-ornithine and N-acetyl-L-glutamate from L-glutamate and N(2)-acetyl-L-ornithine (cyclic)
Step 1 of 1: Glutamate N-acetyltransferase, gene argJ (MJ0186), UniProt Q57645, EC 2.3.1.35
  N(2)-acetyl-L-ornithine + L-glutamate = N-acetyl-L-glutamate + L-ornithine [RHEA:15349] PMID:10931207
  Regulation: Competitively inhibited by L-ornithine.
  Location: Cytoplasm
  Function: Catalyzes the transfer of the acetyl group from N(2)-acetylornithine to glutamate, forming N-acetylglutamate and L-ornithine.
  Evidence for the pathway: by sequence model

Sub-pathway: N(2)-acetyl-L-ornithine from L-glutamate
Step 2 of 4: Acetylglutamate kinase, gene argB (MJ0069), UniProt Q60382, EC 2.7.2.8
  N-acetyl-L-glutamate + ATP = N-acetyl-L-glutamyl 5-phosphate + ADP [RHEA:14629]
  Location: Cytoplasm
  Evidence for the pathway: by sequence model
Step 3 of 4: N-acetyl-gamma-glutamyl-phosphate reductase, gene argC (MJ1096), UniProt Q58496, EC 1.2.1.38
  N-acetyl-L-glutamate 5-semialdehyde + phosphate + NADP(+) = N-acetyl-L-glutamyl 5-phosphate + NADPH + H(+) [RHEA:21588]
  Location: Cytoplasm
  Evidence for the pathway: by sequence model
Step 4 of 4: Acetylornithine aminotransferase, gene argD (MJ0721), UniProt Q58131, EC 2.6.1.11
  N(2)-acetyl-L-ornithine + 2-oxoglutarate = N-acetyl-L-glutamate 5-semialdehyde + L-glutamate [RHEA:18049]
  Cofactors: pyridoxal 5'-phosphate
  Location: Cytoplasm
  Evidence for the pathway: by sequence model

Sub-pathway: carbamoyl phosphate from bicarbonate
Step 1 of 1: Carbamoyl phosphate synthase small chain, gene carA (MJ1019), UniProt Q58425, EC 6.3.5.5
  hydrogencarbonate + L-glutamine + 2 ATP + H2O = carbamoyl phosphate + L-glutamate + 2 ADP + phosphate + 2 H(+) [RHEA:18633]
  L-glutamine + H2O = L-glutamate + NH4(+) [RHEA:15889]
  Evidence for the pathway: by sequence model
Step 1 of 1: Carbamoyl phosphate synthase large chain, N-terminal section, gene carB1 (MJ1378), UniProt Q58773, EC 6.3.4.16, 6.3.5.5
  hydrogencarbonate + L-glutamine + 2 ATP + H2O = carbamoyl phosphate + L-glutamate + 2 ADP + phosphate + 2 H(+) [RHEA:18633]
  hydrogencarbonate + NH4(+) + 2 ATP = carbamoyl phosphate + 2 ADP + phosphate + 2 H(+) [RHEA:18029]
  Cofactors: Mg(2+), Mn(2+)
  Evidence for the pathway: by similarity
Step 1 of 1: Carbamoyl phosphate synthase large chain, C-terminal section, gene carB2 (MJ1381), UniProt Q58776, EC 6.3.4.16, 6.3.5.5
  hydrogencarbonate + L-glutamine + 2 ATP + H2O = carbamoyl phosphate + L-glutamate + 2 ADP + phosphate + 2 H(+) [RHEA:18633]
  hydrogencarbonate + NH4(+) + 2 ATP = carbamoyl phosphate + 2 ADP + phosphate + 2 H(+) [RHEA:18029]
  Cofactors: Mg(2+), Mn(2+)
  Evidence for the pathway: by similarity

Sub-pathway: L-arginine from L-ornithine and carbamoyl phosphate
Step 1 of 3: Ornithine carbamoyltransferase, gene argF (MJ0881), UniProt Q58291, EC 2.1.3.3
  carbamoyl phosphate + L-ornithine = L-citrulline + phosphate + H(+) [RHEA:19513]
  Location: Cytoplasm
Step 2 of 3: Argininosuccinate synthase, gene argG (MJ0429), UniProt Q60174, EC 6.3.4.5
  L-citrulline + L-aspartate + ATP = 2-(N(omega)-L-arginino)succinate + AMP + diphosphate + H(+) [RHEA:10932]
  Location: Cytoplasm
  Evidence for the pathway: by sequence model
Step 3 of 3: Argininosuccinate lyase, gene argH (MJ0791), UniProt Q58201, EC 4.3.2.1
  2-(N(omega)-L-arginino)succinate = fumarate + L-arginine [RHEA:24020]
  Location: Cytoplasm
  Evidence for the pathway: by sequence model
